STRING analysis detecting protein–protein interaction dynamics of ABA–ethylene crosstalk
From Hormones to Harvests: A Pathway to Strengthening Plant Resilience for Achieving Sustainable Development Goals. Dipayan Das, et al. Plants (Basel). 2025 Aug;14(15). PMC12348992, F5

STRING analysis detecting protein–protein interaction dynamics of ABA–ethylene crosstalk. The analysis was performed by inputting a curated list of ABA- and ethylene-responsive genes into the STRING database with reference to Arabidopsis database. This analysis mapped the interactions between major signaling components and downstream effectors, emphasizing both direct and indirect associations within and across the two hormonal pathways. The interaction detected 10 nodes linked by 30 edges. Network nodes represent proteins, colored nodes indicate query proteins and the first shell of interactors, white nodes indicate the second shell of interactors, empty nodes indicate proteins of unknown 3D structure, and filled nodes indicate 3D structure proteins of known or predicted structures. The average node degree is 6 and the average local clustering coefficient is 0.83. The resulting protein–protein interaction (PPI) network (p-value: <0.83) revealed functional modules and hub proteins involved in stress responses. Colored lines represent various types of evidence supporting interactions. Green shows gene neighborhood, red indicates gene fusion, and blue reflects gene co-occurrence across genomes. Pink lines represent experimental evidence, light blue denotes curated database information, black shows co-expression, yellow indicates text mining, and lilac suggests protein homology. The thickness of the lines corresponds to confidence levels, with thicker lines indicating stronger evidence
